EC 1.1.1.1: alcohol dehydrogenase (BRENDA) (part 30 of 39)

Variants (continued):
- G211C (mutant enzyme exhibits almost complete reversals in cofactor specificity); Pyrococcus furiosus [Solanki 2017]
- G211InsA (with NADP+, the mutant enzyme shows a 29-fold increase in kcat as compared to the wild-type enzyme); Pyrococcus furiosus [Solanki 2017]
- G211InsC (with NAD+, the mutant enzyme exhibits 6-fold decrease in kcat as compared to wild-type enzyme. Mutant enzyme exhibits almost complete reversals in cofactor specificity); Pyrococcus furiosus [Solanki 2017]
- G211InsG (with NAD+, the mutant enzyme exhibits 2.5-fold enhancement in kcat over the wild-type enzyme. Activity with NADP+ exceeds that of the wild type enzyme); Pyrococcus furiosus [Solanki 2017]
- G211InsS (with NAD+, the mutant enzyme exhibits 2.5-fold enhancement in kcat over the wild-type enzyme. With NADP+, the mutant enzyme shows a 29-fold increase in kcat as compared to the wild-type enzyme); Pyrococcus furiosus [Solanki 2017]
- G211S (with NAD+, the mutant enzyme exhibits 1.5-fold enhancement in kcat over the wild-type. Activity with NADP+ exceeds that of the wild type enzyme); Pyrococcus furiosus [Solanki 2017]
- G223D (unaltered cofactor specificity compared to the wild-type enzyme); Pelophylax perezi [Rosell 2003]
- G223D/T224I (highly reduced activity with NADP+ compared to the wild-type enzyme, wild-type-like activity with NAD+); Pelophylax perezi [Rosell 2003]
- G223D/T224I/H225N (altered cofactor specificity, highly reduced activity with NADP+ compared to the wild-type enzyme, wild-type-like activity with NAD+); Pelophylax perezi [Rosell 2003]
- G224I (reduced activity compared to the wild-type enzyme); Saccharomyces cerevisiae [Leskovac 2002]
- G225R (reduced activity compared to the wild-type enzyme); Saccharomyces cerevisiae [Leskovac 2002]
- H225N (unaltered cofactor specificity compared to the wild-type enzyme); Pelophylax perezi [Rosell 2003]
- H255R (the H255R single mutant exhibits an increased binding affinity toward NADP+ and a concomitant reduction in affinity for NAD+. The apparent kcat for H255R is about 60% of that of the wild-type with NAD+, but it is sixfold higher than the wild-type with NADP+. Position 255 is important for recognizing NADP(H), but is not the sole determinant of cofactor specificity); Pyrococcus furiosus [Campbell 2010]
- H39Y/F43H/Y54F/Y294F/W295A (site-directed mutagenesis, mutant A2C2B1 variant); Rhodococcus ruber [Enugala 2020]
- H39Y/F43S/Y294F/W295A (site-directed mutagenesis, mutant A2C3 variant); Rhodococcus ruber [Enugala 2020]
- H47R (reduced activity compared to the wild-type enzyme); Saccharomyces cerevisiae [Leskovac 2002]
- H51E (highly reduced activity compared to the wild-type enzyme); Saccharomyces cerevisiae [Leskovac 2002]
- H51Q (reduced activity compared to the wild-type enzyme); Saccharomyces cerevisiae [Leskovac 2002]
- H51Q (site-directed mutagenesis, shifting of pH dependency, increased activity at pH 8.0, decrease of the rate of isomerization of the enzyme-NAD+ complex, which becomes the limiting step for ethanol oxidation); Equus caballus [LeBrun 2004]
- H51Q/K228R (site-directed mutagenesis, kinetic effects); Equus caballus [LeBrun 2004]
- I151V (polymorphism of the commercial yeast ADH (Saccharomyces pastorianus) compared to the laboratory strain Saccharomyces cerevisiae, in the V58T, Q127E, Q147E, and I151V substitutions, the removal of the methyl group has only weak effects on the structure of the neighboring residues); Saccharomyces pastorianus [Guntupalli 2021]
- K249G (catalytic efficiency increases 5fold for NADH, the efficiency with NADPH increases more than 30fold in comparison to the wild-type); Pyrococcus furiosus [Campbell 2010]
- K249G/H255R (the catalytic efficiency with NADH increases 4fold, the efficiency with NADPH increases more than 16fold. In the oxidation reaction, the kcat with NAD+ improves by 15fold for the double mutant over the wild type enzyme. With NADP+ the kcat is nearly two orders of magnitude larger than the wild-type. Mutant exhibits significantly improved activity and broadened cofactor specificity as compared to the wild-type enzyme); Pyrococcus furiosus [Campbell 2010]
- L203A (reduced activity compared to the wild-type enzyme); Saccharomyces cerevisiae [Leskovac 2002]
- L203A/T178S (reduced activity compared to the wild-type enzyme); Saccharomyces cerevisiae [Leskovac 2002]
- M294L (7-10fold increase in reactivity, V/Km, with butanol, pentanol and hexanol); Saccharomyces cerevisiae [Ganzhorn 1987]
- M294L (increased activity compared to the wild-type enzyme); Saccharomyces cerevisiae [Leskovac 2002]
- N249Y (mutant exhibits increased catalytic activity compared to the wild type enzyme); Saccharolobus solfataricus [Esposito 2003b]
- N249Y (mutant shows increased thermal stability and increased catalytic activity compared to the wild type enzyme); Saccharolobus solfataricus [Giordano 1999]
- N249Y (shows 7fold higher specific activity compared to the wild type enzyme, is active up to 95°C and more stable than the native enzyme, has acquired an improved resistance to proteolysis by thermolysin and shows a decreased activating effect by treatment with denaturants at moderate concentration); Saccharolobus solfataricus [Raia 2001]
- P47A (site-directed mutagenesis, about 100fold increased activity compared to the wild-type enzyme); Mus musculus [Stroemberg 2004]
- P47H (site-directed mutagenesis, about 100fold increased activity compared to the wild-type enzyme); Mus musculus [Stroemberg 2004]
- P47Q (site-directed mutagenesis, about 100fold increased activity compared to the wild-type enzyme); Mus musculus [Stroemberg 2004]
- P704L/H734R (mutation leads to ethanol-tolerant phenotype. P704L may affect cofactor-binding directly, while mutation H734R is close to the active site iron atom. Mutant displays a complete loss of NADH-dependent activity with concomitant acquisition of NADPH-dependent activity); Acetivibrio thermocellus [Brown 2011]
- Q127E (polymorphism of the commercial yeast ADH (Saccharomyces pastorianus) compared to the laboratory strain Saccharomyces cerevisiae, in the V58T, Q127E, Q147E, and I151V substitutions, not readily distinguishable at the current resolutions, and the local structure is not significantly altered); Saccharomyces pastorianus [Guntupalli 2021]
- Q147E (polymorphism of the commercial yeast ADH (Saccharomyces pastorianus) compared to the laboratory strain Saccharomyces cerevisiae, in the V58T, Q127E, Q147E, and I151V substitutions, not readily distinguishable at the current resolutions, and the local structure is not significantly altered); Saccharomyces pastorianus [Guntupalli 2021]
- S110P/Y295C (mutant is able to catalyze the NADH-dependent reduction of 5-hydroxymethylfurfural, an inhibitor of yeast fermentation, best activity among the mutants isolated); Saccharomyces cerevisiae [Laadan 2014]
- S198F (highly reduced activity compared to the wild-type enzyme); Saccharomyces cerevisiae [Leskovac 2002]
- S269I (nearly inactive mutant); Saccharomyces cerevisiae [Leskovac 2002]
- S48T (isozyme gamma(2)gamma(2), altered active site structure and inhibitor binding); Homo sapiens [Gibbons 2004]
- T224I (unaltered cofactor specificity compared to the wild-type enzyme); Pelophylax perezi [Rosell 2003]
- T48A (inactive mutant); Saccharomyces cerevisiae [Leskovac 2002]
- T48C (inactive mutant); Saccharomyces cerevisiae [Leskovac 2002]
- T48S (reduced activity compared to the wild-type enzyme); Saccharomyces cerevisiae [Leskovac 2002]
- T48S/T93A (reduced activity compared to the wild-type enzyme); Saccharomyces cerevisiae [Leskovac 2002]
- T48S/W57M/W93A (reduced activity compared to the wild-type enzyme); Saccharomyces cerevisiae [Leskovac 2002]
- V141L (isozyme gamma(2)gamma(2), altered active site structure and inhibitor binding); Homo sapiens [Gibbons 2004]
- V260A (kinetic parameters and temperature dependencies similar to wild-type); Geobacillus stearothermophilus [Meadows 2014]
- V58T (polymorphism of the commercial yeast ADH (Saccharomyces pastorianus) compared to the laboratory strain Saccharomyces cerevisiae, in the V58T, Q127E, Q147E, and I151V substitutions, not readily distinguishable at the current resolutions, and the local structure is not significantly altered); Saccharomyces pastorianus [Guntupalli 2021]
- W295A (site-directed mutagenesis, mutant A1 variant); Rhodococcus ruber [Enugala 2020]
- W49F/W167Y (kinetic parameters and temperature dependencies similar to wild-type); Geobacillus stearothermophilus [Meadows 2014]
- W49F/W167Y/V260A (kinetic parameters and temperature dependencies similar to wild-type); Geobacillus stearothermophilus [Meadows 2014]
- W49F/W87F (kinetic parameters and temperature dependencies similar to wild-type); Geobacillus stearothermophilus [Meadows 2014]
- W49F/W87F/V260A (kinetic parameters and temperature dependencies similar to wild-type); Geobacillus stearothermophilus [Meadows 2014]
- W54L (less active than the wild-type enzyme with ethanol, 1-propanol and 1-butanol. With 1-pentanol and 1-hexanol the mutant enzyme is a better catalyst than the wild-type enzyme); Equus caballus [Weinhold 1995]
- W57L (reduced activity compared to the wild-type enzyme); Saccharomyces cerevisiae [Leskovac 2002]
- W57M (slightly reduced activity compared to the wild-type enzyme); Saccharomyces cerevisiae [Leskovac 2002]
- W87A (mutation results in a loss of the Arrhenius break seen at 30°C for the wild-type enzyme and an increase in cold lability due to destabilization of the active tetrameric form. Kinetic isotope effects are nearly temperature-independent over the experimental temperature range, and similar in magnitude to those measured above 30°C for the wild-type enzyme); Geobacillus stearothermophilus [Nagel 2013]
- W87F (investigation on protein dynamics on the microsecond time scale. Mutant exhibits a fast, temperature-independent microsecond decrease in fluorescence followed by a slower full recovery of the initial fluorescence. The results rule out an ionizing histidine as the origin of the fluorescence quenching. A Trp49-containing dimer interface may act as a conduit for thermally activated structural change within the protein interior); Geobacillus stearothermophilus [Meadows 2015]
- W87F/H43A (investigation on protein dynamics on the microsecond time scale. Mutant exhibits a fast, temperature-independent microsecond decrease in fluorescence followed by a slower full recovery of the initial fluorescence. The results rule out an ionizing histidine as the origin of the fluorescence quenching. A Trp49-containing dimer interface may act as a conduit for thermally activated structural change within the protein interior); Geobacillus stearothermophilus [Meadows 2015]
- W93A (reduced activity compared to the wild-type enzyme); Saccharomyces cerevisiae [Leskovac 2002]
- W95L (the mutant displays no apparent activity with short-chain primary and secondary alcohols and poor activity with aromatic substrates and coenzyme, the substitution affects the structural stability of the archaeal ADH, decreasing its thermal stability without relevant changes in secondary structure, optimum pH is at about pH 10); Saccharolobus solfataricus [Pennacchio 2009]
- W95L/N249Y (the mutant exhibits higher activity but decreased affinity toward aliphatic alcohols, aldehydes as well as NAD+ and NADH compared to the wild type enzyme, optimum pH is at about pH 8.6); Saccharolobus solfataricus [Pennacchio 2009]
- Y25A (kinetic parameters and temperature dependencies similar to wild-type); Geobacillus stearothermophilus [Meadows 2014]
- Y25A (mutation in the dimer-dimer interface, results in kinetic behavior similar to that of mutantion W87A); Geobacillus stearothermophilus [Nagel 2013]
- Y25A/W49F/W167Y (kinetic parameters and temperature dependencies similar to wild-type); Geobacillus stearothermophilus [Meadows 2014]
- Y25A/W49F/W167Y/V260A (kinetic parameters and temperature dependencies similar to wild-type); Geobacillus stearothermophilus [Meadows 2014]
- Y25A/W49F/W87F (kinetic parameters and temperature dependencies similar to wild-type); Geobacillus stearothermophilus [Meadows 2014]
- Y25A/W49F/W87F/V260A (kinetic parameters and temperature dependencies similar to wild-type); Geobacillus stearothermophilus [Meadows 2014]
- Y294F/W295A (site-directed mutagenesis, compared to the wild-type enzyme, a shift in enantioselectivity and differences in catalytic activity with 4-phenyl-2-butanol are observed); Rhodococcus ruber [Enugala 2020]
- Y294F/W295A (site-directed mutagenesis, mutant A2 variant); Rhodococcus ruber [Enugala 2020]
- Y295C (mutant is able to catalyze the NADH-dependent reduction of 5-hydroxymethylfurfural, an inhibitor of yeast fermentation); Saccharomyces cerevisiae [Laadan 2014]
- Y54G/L119Y (site-directed mutagenesis, mutant B1 variant); Rhodococcus ruber [Enugala 2020]

Subunits:
- Adh3 forms a Ni2+-containing homodimer in its active form, crystal structure analysis, larger aggregates are inactive; Oenococcus oeni [Elleuche 2013]
- enzyme tertiary and quaternary structures analysis, overview. The apoenzyme has an open conformation where the cleft between the coenzyme and catalytic domains allows coenzyme to bind, and the catalytic zinc has an inverted coordination with Cys43, His66, Cys153, and Glu67. This structure is similar to those of the apoenzyme forms determined by X-ray crystallography (PDB ID 4W6Z). The complex made with NADH also has an open conformation and the inverted zinc coordination, and NADH is bound to the coenzyme binding domain in a position similar to that found for NAD+ in the B chain subunit in the X-ray structure (PDB ID 5ENV). In contrast, the structure for the sample of the enzyme made with NADH and pyrazole has the closed conformation with NADH bound in the active site and the classical coordination of the zinc with a water; Saccharomyces pastorianus [Guntupalli 2021]
- enzyme three-dimensional structure homology modeling, the structure is formed by fifteen alpha-helices, three beta sheets, twenty-two beta turns, and three gamma turns. All these elements are connected by loops; Synechocystis sp. PCC 6803 [Haghighi 2020]
- quaternary organization and stability, overview; Pseudomonas aeruginosa [Levin 2004]
- structure modelling; Homo sapiens [Stroemberg 2002]
- tetramer structure results from chemical crosslinking experiments; Sulfolobus acidocaldarius [Pennacchio 2010a]
- the enzyme is associated in dimers and higher order oligomers in the chloroplast. Domain structure, overview. In contrast to the native enzyme, the recombinant ADHE associates most predominantly into dimers. The native enzyme mostly occurs in multiple oligomeric forms; Chlamydomonas reinhardtii [Van Lis 2017]
- x * 28000, SDS-PAGE; Ctenopharyngodon idella [Fong 1991]
- x * 30000, SDS-PAGE; Carboxydothermus hydrogenoformans [Zhou 2013]
- x * 31000, recombinant His6-tagged enzyme, SDS-PAGE; Bombyx mori [Wang 2011]
- x * 31997, amino acid sequence calculation; Pseudomonas fluorescens [Hildebrandt 2002]
- x * 36411, calculated, x * 37000, SDS-PAGE; Yokenella sp. [Ying 2014]
- x * 37066, calculated; Kluyveromyces marxianus [Lertwattanasakul 2007]
- x * 37311, calculated; Kluyveromyces marxianus [Lertwattanasakul 2007]
- x * 37443, ADH1, calculated from sequence; Neurospora crassa [Park 2007]
- x * 37500, SDS-PAGE; Aspergillus nidulans [Creaser 1985]
- x * 37983, ADH3, calculated from sequence; Neurospora crassa [Park 2007]
- x * 40000, SDS-PAGE; Homo sapiens, Gallus gallus, Saara hardwickii, Scyliorhinus canicula [Dafeldecker 1986, von Bahr-Lindstroem 1978, Hjelmqvist 1996, Cederlund 2011]
- x * 40000, SDS-PAGE, x * 39900, calculated; Kangiella koreensis [Hong 2015]
- x * 41300, SDS-PAGE; Natronomonas pharaonis [Cao 2008]
- x * 42000, SDS-PAGE; Homo sapiens [Ditlow 1984]
- x * 45000, recombinant His-tagged enzyme, SDS-PAGE, x * 50750, His-tagged enzyme, sequence calculation; Arabidopsis thaliana [Dumont 2018]
- x * 85000, SDS-PAGE; Polytomella sp. Pringsheim 198.80 [Atteia 2003]
- x * 88000, calculated from sequence; Polytomella sp. Pringsheim 198.80 [Atteia 2003]
- x * 96000, SDS-PAGE; Entamoeba histolytica [Avila 2002]
- x * 96000, wild-type, SDS-PAGE; Parageobacillus thermoglucosidasius [Extance 2013]
- decamer (10 * 43000, SDS-PAGE); Megalodesulfovibrio gigas [Hensgens 1993]
- dimer; Homo sapiens, Glycine max, Equus caballus, Rhodococcus ruber [Pares 1981, Tihanyi 1989, Jelski 2008c, Barzegar 2009, Enugala 2020]
- dimer (2 * 27800, SDS-PAGE); Drosophila melanogaster, Drosophila virilis, Drosophila simulans [Juan 1981]
- dimer (2 * 28000, SDS-PAGE); Scaptodrosophila lebanonensis, Devosia riboflavina [Winberg 1986, Kizaki 2008]
- dimer (2 * 30000); Vicia faba [Leblova 1989]
- dimer (2 * 31000, ADH II, SDS-PAGE); Acetobacter pasteurianus [Chinnawirotpisan 2003]
- dimer (2 * 31100, enzyme form ADH-II, SDS-PAGE); Zymomonas mobilis [Wills 1981]
- dimer (2 * 34700, enzyme form ADH-I, SDS-PAGE); Zymomonas mobilis [Wills 1981]
- dimer (2 * 35000, SDS-PAGE); Zea mays [Lai 1982]
- dimer (2 * 36000, SDS-PAGE); Oryctolagus cuniculus [Hoshino 1985]
- dimer (2 * 36900, SDS-PAGE); Corynebacterium glutamicum R [Kotrbova-Kozak 2007]
- dimer (2 * 37000, SDS-PAGE); Saccharolobus solfataricus, Petroselinum crispum [Rella 1987, Ammendola 1992, Liang 1990, Ammendola 1995]
- dimer (2 * 37555, calculated); Pyrobaculum calidifontis [Ashraf 2017a]
- dimer (2 * 38000, SDS-PAGE); Rhodococcus ruber [Kosjek 2004]
- dimer (2 * 38000, enzyme form ADHII, SDS-PAGE); Zymomonas mobilis [Kinoshita 1985]
- dimer (2 * 38000, recombinant enzyme, SDS-PAGE); Rhodococcus ruber [Giersberg 2012]
- dimer (2 * 39000, ADH-2, SDS-PAGE); Rattus norvegicus [Julia 1987]
- dimer (2 * 39000, isoenzyme B2, SDS-PAGE); Mus musculus [Algar 1983]
- dimer (2 * 40000, ADH-3, SDS-PAGE); Rattus norvegicus [Julia 1987]
- dimer (2 * 40000, SDS-PAGE); Homo sapiens, Saimiri sciureus, Oncorhynchus mykiss, Saccharomyces cerevisiae, Mesocricetus auratus [Wagner 1984, Bosron 1979, Dafeldecker 1981a, Bauermeister 1978, Drewke 1988, Keung 1996]
- dimer (2 * 40000, enzyme form ADHI); Zymomonas mobilis [Kinoshita 1985]
- dimer (2 * 40700, calculated); Arabidopsis thaliana [Cheng 2013]
- dimer (2 * 41000, SDS-PAGE); Mesocricetus auratus [Keung 1988]
- dimer (2 * 41000, class III isoenzyme chi ADH, SDS-PAGE); Homo sapiens [Wagner 1984]
- dimer (2 * 41700, enzyme form CM-I: a polypeptide chain + C polypeptide chain, enzyme form CM-II: B-chain + C-chain, enzyme form CM III, homodimer of C chains, SDS-PAGE); Oryctolagus cuniculus [Keung 1989b]
- dimer (2 * 42000, SDS-PAGE); Chlamydomonas moewusii [Grondal 1983]
- dimer (2 * 42000, anodic enzyme form, SDS-PAGE); Homo sapiens [Bosron 1977]
- dimer (2 * 42000, enzyme form ADH-2 and ADH-3, SDS-PAGE); Coturnix coturnix [Nussrallah 1989]
- dimer (2 * 43000, ADH-1, SDS-PAGE); Rattus norvegicus [Julia 1987]
- dimer (2 * 43000, SDS-PAGE); Thermomicrobium roseum [Yoon 2002]
- dimer (2 * 43000, isoenzyme A2, SDS-PAGE); Mus musculus [Algar 1983]

References:
[Fong 1991] Fong, W.P. Isolation and characterization of grass carp (Ctenopharyngodon idellus) liver alcohol dehydrogenase (1991), Comp. Biochem. Physiol. B, 98, 297-302.
[Leblova 1989] Leblova, S.; El Ahmad, M. Characterization of alcohol dehydrogenase isolated from germinating bean (Vicia faba) seeds (1989), Collect. Czech. Chem. Commun., 54, 2519-2527.
[Dafeldecker 1986] Dafeldecker, W.P.; Vallee, B.L. Organ-specific human alcohol dehydrogenase: isolation and characterization of isozymes from testis (1986), Biochem. Biophys. Res. Commun., 134, 1056-1063.
[Ditlow 1984] Ditlow, C.C.; Holmquist, B.; Morelock, M.M.; Vallee, B.L. Physical and enzymatic properties of a class II alcohol dehydrogenase isozyme of human liver: pi-ADH (1984), Biochemistry, 23, 6363-6368.
[Wagner 1984] Wagner, F.W.; Pares, X.; Holmquist, B.; Vallee, B.L. Physical and enzymatic properties of a class III isozyme of human liver alcohol dehydrogenase: chi-ADH (1984), Biochemistry, 23, 2193-2199.
[Bosron 1977] Bosron, W.F.; Li, T.K. Isolation and characterization of an anodic form of human liver alcohol dehydrogenase (1977), Biochem. Biophys. Res. Commun., 74, 85-91.
[Pares 1981] Pares, X.; Vallee, B.L. New human liver alcohol dehydrogenase forms with unique kinetic characteristics (1981), Biochem. Biophys. Res. Commun., 98, 122-130.
[Bosron 1979] Bosron, W.F.; Li, T.K.; Dafeldecker, W.P.; Vallee, B.L. Human liver pig-alcohol dehydrogenase: kinetic and molecular properties (1979), Biochemistry, 18, 1101-1105.
[Dafeldecker 1981a] Dafeldecker, W.P.; Pares, X.; Vallee, B.L.; Bosron, W.F.; Li, T.K. Simian liver alcohol dehydrogenase: isolation and characterization of isoenzymes from Saimiri sciureus (1981), Biochemistry, 20, 856-861.
[von Bahr-Lindstroem 1978] von Bahr-Lindstroem, H.; Andersson, L.; Mosbach, K.; Joernvall, H. Purification and characterization of chicken liver alcohol dehydrogenase (1978), FEBS Lett., 89, 293-297.
[Hoshino 1985] Hoshino, T.; Ishigura, I.; Ohta, Y. Rabbit liver alcohol dehydrogenase: purification and properties (1985), J. Biochem., 97, 1163-1172.
[Keung 1989b] Keung, W.M.; Yip, P.K. Rabbit liver alcohol dehydrogenase: isolation and characterization of class I isozymes (1989), Biochem. Biophys. Res. Commun., 158, 445-453.
[Keung 1988] Keung, W.M. A genuine organ specific alcohol dehydrogenase from hamster testes: isolation, characterization and developmental changes (1988), Biochem. Biophys. Res. Commun., 156, 38-45.
[Algar 1983] Algar, E.M.; Seeley, T.L.; Holmes, R.S. Purification and molecular properties of mouse alcohol dehydrogenase isozymes (1983), Eur. J. Biochem., 137, 139-147.
[Julia 1987] Julia, P.; Farres, J.; Pares, X. Characterization of three isoenzymes of rat alcohol dehydrogenase. Tissue distribution and physical and enzymatic properties (1987), Eur. J. Biochem., 162, 179-189.
[Hjelmqvist 1996] Hjelmqvist, L.; Shafqqat, J.; Siddiqi, A.R.; Joernvall, H. Linking of isoenzyme and class variability patterns in the emergence of novel alcohol dehydrogenase functions. Characterization of isozymes in Uromastix hardwickii (1996), Eur. J. Biochem., 236, 563-570.
[Bauermeister 1978] Bauermeister, A.; Sargent, J. Purification and properties of an alcohol dehydrogenase from the liver and intestinal caecum of rainbow trout (Salmo gairdnerii) (1978), Biochem. Soc. Trans., 6, 222-224.
[Nussrallah 1989] Nussrallah, B.A.; Dam, R.; Wagner, F.W. Characterization of Coturnix quail liver alcohol dehydrogenase enzymes (1989), Biochemistry, 28, 6245-6251.
[Winberg 1986] Winberg, J.O.; Hovik, R.; McKinley-McKee, J.S.; Juan, E.; Gonzalez-Duarte, R. Biochemical properties of alcohol dehydrogenase from Drosophila lebanonensis (1986), Biochem. J., 235, 481-490.
[Juan 1981] Juan, E.; Gonzalez-Duarte, R. Determination of some biochemical and structural features of alcohol dehydrogenases from Drosophila simulans and Drosophila virilis. Comparison of their properties with the Drosophila melanogaster Adhs enzyme (1981), Biochem. J., 195, 61-69.
[Rella 1987] Rella, R.; Raia, C.A.; Pensa, M.; Pisani, F.M.; Gambacorta, A.; de Rosa, M.; Rossi, M. A novel archaebacterial NAD+-dependent alcohol dehydrogenase. Purification and properties (1987), Eur. J. Biochem., 167, 475-479.
[Wills 1981] Wills, C.; Kratofil, P.; Londo, D.; Martin, T. Characterization of the two alcohol dehydrogenases of Zymomonas mobilis (1981), Arch. Biochem. Biophys., 210, 775-785.
[Kinoshita 1985] Kinoshita, S.; Kakizono, T.; Kadota, K.; Das, K.; Taguchi, H. Purification of two alcohol dehydrogenases from Zymomonas mobilis and their properties (1985), Appl. Microbiol. Biotechnol., 22, 249-254.
[Grondal 1983] Grondal, E.J.M.; Betz, A.; Kreuzberg, K. Partial purification and properties of alcohol dehydrogenase from unicellular green alga Chlamydomonas moewusii (1983), Phytochemistry, 22, 1695-1699.
[Ammendola 1992] Ammendola, S.; Raia, C.A.; Caruso, C.; Camardella, L.; D'Auria, S.; De Rosa, M.; Rossi, M. Thermostable NAD(+)-dependent alcohol dehydrogenase from Sulfolobus solfataricus: gene and protein sequence determination and relationship to other alcohol dehydrogenases (1992), Biochemistry, 31, 12514-12523.
[Tihanyi 1989] Tihanyi, K.; Talbot, B.; Brzezinski, R.; Thirion, J.P. Purification and characterization of alcohol dehydrogenase from soybean (1989), Phytochemistry, 28, 1335-1338.
[Liang 1990] Liang, Z.Q.; Hayase, F.; Nishimura, T.; Kato, H. Purification and characterization of NAD-dependent alcohol dehydrogenase and NADH-dependent 2-oxoaldehyde reductase from parsley (1990), Agric. Biol. Chem., 54, 1717-1719.
[Lai 1982] Lai, Y.K.; Chandlee, J.M.; Scandalios, J.G. Purification and characterization of three non-allelic alcohol dehydrogenase isoenzymes in maize (1982), Biochim. Biophys. Acta, 706, 9-18.
[Creaser 1985] Creaser, E.H.; Porter, R.L.; Britt, K.A.; Pateman, J.A.; Doy, C.H. Purification and preliminary characterization of alcohol dehydrogenase from Aspergillus nidulans (1985), Biochem. J., 225, 449-454.
[Drewke 1988] Drewke, C.; Ciriacy, M. Overexpression, purification and properties of alcohol dehydrogenase IV from Saccharomyces cerevisiae (1988), Biochim. Biophys. Acta, 950, 54-60.
[Ganzhorn 1987] Ganzhorn, A.J.; Green, D.W.; Hershey, A.D.; Gould, R.M.; Plapp, B.V. Kinetic characterization of yeast alcohol dehydrogenases. Amino acid residue 294 and substrate specificity (1987), J. Biol. Chem., 262, 3754-3761.
[Weinhold 1995] Weinhold, E.G.; Benner, S.A. Engineering yeast alcohol dehydrogenase. Replacing Trp54 by Leu broadens substrate specificity (1995), Protein Eng., 8, 457-461.
[Keung 1996] Keung, W.M. Isolation and characterization of three alcohol dehydrogenase isozymes from Syrian golden hamster (1996), Alcohol. Clin. Exp. Res., 20, 213-220.
[Hensgens 1993] Hensgens, C.M.H.; Vonck, J.; van Beeumen, J.; Bruggen, E.F.J.; Hansen, T.A. Purification and characterization of an oxygen-labile, NAD-dependent alcohol dehydrogenase from Desulfovibrio gigas (1993), J. Bacteriol., 175, 2859-2863.
[Hildebrandt 2002] Hildebrandt, P.; Musidlowska, A.; Bornscheuer, U.T.; Altenbuchner, J. Cloning, functional expression and biochemical characterization of a stereoselective alcohol dehydrogenase from Pseudomonas fluorescens DSM50106 (2002), Appl. Microbiol. Biotechnol., 59, 483-487.
[Gibbons 2004] Gibbons, B.J.; Hurley, T.D. Structure of three class I human alcohol dehydrogenases complexed with isoenzyme specific formamide inhibitors (2004), Biochemistry, 43, 12555-12562.
[Stroemberg 2004] Stroemberg, P.; Svensson, S.; Berst, K.B.; Plapp, B.V.; Höög, J.O. Enzymatic mechanism of low-activity mouse alcohol dehydrogenase 2 (2004), Biochemistry, 43, 1323-1328.
[LeBrun 2004] LeBrun, L.A.; Park, D.H.; Ramaswamy, S.; Plapp, B.V. Participation of histidine-51 in catalysis by horse liver alcohol dehydrogenase (2004), Biochemistry, 43, 3014-3026.
[Chinnawirotpisan 2003] Chinnawirotpisan, P.; Matsushita, K.; Toyama, H.; Adachi, O.; Limtong, S.; Theeragool, G. Purification and characterization of two NAD-dependent alcohol dehydrogenases (ADHs) induced in the quinoprotein ADH-deficient mutant of Acetobacter pasteurianus SKU1108 (2003), Biosci. Biotechnol. Biochem., 67, 958-965.
[Kosjek 2004] Kosjek, B.; Stampfer, W.; Pogorevc, M.; Goessler, W.; Faber, K.; Kroutil, W. Purification and characterization of a chemotolerant alcohol dehydrogenase applicable to coupled redox reactions (2004), Biotechnol. Bioeng., 86, 55-62.
[Stroemberg 2002] Stroemberg, P.; Svensson, S.; Hedberg, J.J.; Nordling, E.; Hoog, J.O. Identification and characterisation of two allelic forms of human alcohol dehydrogenase 2 (2002), Cell. Mol. Life Sci., 59, 552-559.
[Yoon 2002] Yoon, S.Y.; Noh, H.S.; Kim, E.H.; Kong, K.H. The highly stable alcohol dehydrogenase of Thermomicrobium roseum: purification and molecular characterization (2002), Comp. Biochem. Physiol. B, 132, 415-422.
[Leskovac 2002] Leskovac, V.; Trivic, S.; Pericin, D. The three zinc-containing alcohol dehydrogenases from bakers' yeast, Saccharomyces cerevisiae (2002), FEMS Yeast Res., 2, 481-494.
[Rosell 2003] Rosell, A.; Valencia, E.; Ochoa, W.F.; Fita, I.; Pares, X.; Farres, J. Complete reversal of coenzyme specificity by concerted mutation of three consecutive residues in alcohol dehydrogenase (2003), J. Biol. Chem., 278, 40573-40580.
[Avila 2002] Avila, E.E.; Martinez-Alcaraz, E.R.; Barbosa-Sabanero, G.; Rivera-Baron, E.I.; Arias-Negrete, S.; Zazueta-Sandoval, R. Subcellular localization of the NAD+-dependent alcohol dehydrogenase in Entamoeba histolytica trophozoites (2002), J. Parasitol., 88, 217-222.
[Levin 2004] Levin, I.; Meiri, G.; Peretz, M.; Burstein, Y.; Frolow, F. The ternary complex of Pseudomonas aeruginosa alcohol dehydrogenase with NADH and ethylene glycol (2004), Protein Sci., 13, 1547-1556.
[Giordano 1999] Giordano, A.; Cannio, R.; La Cara, F.; Bartolucci, S.; Rossi, M.; Raia, C.A. Asn249Tyr substitution at the coenzyme binding domain activates Sulfolobus solfataricus alcohol dehydrogenase and increases its thermal stability. (1999), Biochemistry, 38, 3043-3054.
[Esposito 2003b] Esposito, L.; Bruno, I.; Sica, F.; Raia, C.A.; Giordano, A.; Rossi, M.; Mazzarella, L.; Zagari, A. Structural study of a single-point mutant of Sulfolobus solfataricus alcohol dehydrogenase with enhanced activity. (2003), FEBS Lett., 539, 14-18.
[Raia 2001] Raia, C.A.; Giordano, A.; Rossi, M. Alcohol dehydrogenase from Sulfolobus solfataricus (2001), Methods Enzymol., 331, 176-195.
[Ammendola 1995] Ammendola, S.; Raucci, G.; Incani, O.; Mele, A.; Tramontano, A.; Wallace, A. Replacing the glutamate ligand in the structural zinc site of Sulfolobus solfataricus alcohol dehydrogenase with a cysteine decreases thermostability. (1995), Protein Eng., 8, 31-37.
[Kotrbova-Kozak 2007] Kotrbova-Kozak, A.; Kotrba, P.; Inui, M.; Sajdok, J.; Yukawa, H. Transcriptionally regulated adhA gene encodes alcohol dehydrogenase required for ethanol and n-propanol utilization in Corynebacterium glutamicum R (2007), Appl. Microbiol. Biotechnol., 76, 1347-1356.
[Park 2007] Park, Y.C.; San, K.Y.; Bennett, G.N. Characterization of alcohol dehydrogenase 1 and 3 from Neurospora crassa FGSC2489 (2007), Appl. Microbiol. Biotechnol., 76, 349-356.
[Lertwattanasakul 2007] Lertwattanasakul, N.; Sootsuwan, K.; Limtong, S.; Thanonkeo, P.; Yamada, M. Comparison of the gene expression patterns of alcohol dehydrogenase isozymes in the thermotolerant yeast Kluyveromyces marxianus and their physiological functions (2007), Biosci. Biotechnol. Biochem., 71, 1170-1182.
[Cao 2008] Cao, Y.; Liao, L.; Xu, X.W.; Oren, A.; Wang, C.; Zhu, X.F.; Wu, M. Characterization of alcohol dehydrogenase from the haloalkaliphilic archaeon Natronomonas pharaonis (2008), Extremophiles, 12, 471-476.
[Kizaki 2008] Kizaki, N.; Yasohara, Y.; Nagashima, N.; Hasegawa, J. Characterization of novel alcohol dehydrogenase of Devosia riboflavina involved in stereoselective reduction of 3-pyrrolidinone derivatives (2008), J. Mol. Catal. B, 51, 73-80.
[Jelski 2008c] Jelski, W.; Szmitkowski, M. Alcohol dehydrogenase (ADH) and aldehyde dehydrogenase (ALDH) in the cancer diseases (2008), Clin. Chim. Acta, 395, 1-5.
[Barzegar 2009] Barzegar, A.; Moosavi-Movahedi, A.; Pedersen, J.; Miroliaei, M. Comparative thermostability of mesophilic and thermophilic alcohol dehydrogenases: Stability-determining roles of proline residues and loop conformations (2009), Enzyme Microb. Technol., 45, 73-79.
[Pennacchio 2009] Pennacchio, A.; Esposito, L.; Zagari, A.; Rossi, M.; Raia, C.A. Role of Tryptophan 95 in substrate specificity and structural stability of Sulfolobus solfataricus alcohol dehydrogenase (2009), Extremophiles, 13, 751-761.
[Pennacchio 2010a] Pennacchio, A.; Giordano, A.; Pucci, B.; Rossi, M.; Raia, C.A. Biochemical characterization of a recombinant short-chain NAD(H)-dependent dehydrogenase/reductase from Sulfolobus acidocaldarius (2010), Extremophiles, 14, 193-204.
[Elleuche 2013] Elleuche, S.; Fodor, K.; Klippel, B.; von der Heyde, A.; Wilmanns, M.; Antranikian, G. Structural and biochemical characterisation of a NAD+-dependent alcohol dehydrogenase from Oenococcus oeni as a new model molecule for industrial biotechnology applications (2013), Appl. Microbiol. Biotechnol., 97, 8963-8975.
[Zhou 2013] Zhou, S.; Zhang, S.C.; Lai, D.Y.; Zhang, S.L.; Chen, Z.M. Biocatalytic characterization of a short-chain alcohol dehydrogenase with broad substrate specificity from thermophilic Carboxydothermus hydrogenoformans (2013), Biotechnol. Lett., 35, 359-365.
[Cederlund 2011] Cederlund, E.; Hedlund, J.; Hjelmqvist, L.; Jonsson, A.; Shafqat, J.; Norin, A.; Keung, W.M.; Persson, B.; Joernvall, H. Characterization of new medium-chain alcohol dehydrogenases adds resolution to duplications of the class I/III and the sub-class I genes (2011), Chem. Biol. Interact., 191, 8-13.
[Wang 2011] Wang, N.; Shi, H.; Yao, Q.; Zhou, Y.; Kang, L.; Chen, H.; Chen, K. Cloning, expression and characterization of alcohol dehydrogenases in the silkworm Bombyx mori (2011), Genet. Mol. Biol., 34, 240-243.
[Giersberg 2012] Giersberg, M.; Degelmann, A.; Bode, R.; Piontek, M.; Kunze, G. Production of a thermostable alcohol dehydrogenase from Rhodococcus ruber in three different yeast species using the Xplor2 transformation/expression platform (2012), J. Ind. Microbiol. Biotechnol., 39, 1385-1396.
[Extance 2013] Extance, J.; Crennell, S.J.; Eley, K.; Cripps, R.; Hough, D.W.; Danson, M.J. Structure of a bifunctional alcohol dehydrogenase involved in bioethanol generation in Geobacillus thermoglucosidasius (2013), Acta Crystallogr. Sect. D, 69, 2104-2115.
[Ying 2014] Ying, X.; Wang, Y.; Xiong, B.; Wu, T.; Xie, L.; Yu, M.; Wang, Z. Characterization of an allylic/benzyl alcohol dehydrogenase from Yokenella sp. strain WZY002, an organism potentially useful for the synthesis of alpha,beta-unsaturated alcohols from allylic aldehydes and ketones (2014), Appl. Environ. Microbiol., 80, 2399-2409.
[Meadows 2014] Meadows, C.W.; Tsang, J.E.; Klinman, J.P. Picosecond-resolved fluorescence studies of substrate and cofactor-binding domain mutants in a thermophilic alcohol dehydrogenase uncover an extended network of communication (2014), J. Am. Chem. Soc., 136, 14821-14833.
[Meadows 2015] Meadows, C.W.; Balakrishnan, G.; Kier, B.L.; Spiro, T.G.; Klinman, J.P. Temperature-jump fluorescence provides evidence for fully reversible microsecond dynamics in a thermophilic alcohol dehydrogenase (2015), J. Am. Chem. Soc., 137, 10060-10063.
[Nagel 2013] Nagel, Z.D.; Cun, S.; Klinman, J.P. Identification of a long-range protein network that modulates active site dynamics in extremophilic alcohol dehydrogenases (2013), J. Biol. Chem., 288, 14087-14097.
[Brown 2011] Brown, S.; Guss, A.; Karpinets, T.; Parks, J.; Smolin, N.; Yang, S.; Land, M.; Klingeman, D.; Bhandiwad, A.; Rodriguez Jr., M.; Raman, B.; Shao, X.; Mielenz, J.; Smith, J.; Keller, M.; Lynd, L. Mutant alcohol dehydrogenase leads to improved ethanol tolerance in Clostridium thermocellum (2011), Proc. Natl. Acad. Sci. USA, 108, 13752-13757.
[Hong 2015] Hong, S.H.; Ngo, H.P.; Kang, L.W.; Oh, D.K. Characterization of alcohol dehydrogenase from Kangiella koreensis and its application to production of all-trans-retinol (2015), Biotechnol. Lett., 37, 849-856.
[Laadan 2014] Laadan, B.; Wallace-Salinas, V.; Carlsson, A.J.; Almeida, J.R.; Radstroem, P.; Gorwa-Grauslund, M.F. Furaldehyde substrate specificity and kinetics of Saccharomyces cerevisiae alcohol dehydrogenase 1 variants (2014), Microb. Cell Fact., 13, 112.
[Atteia 2003] Atteia, A.; van Lis, R.; Mendoza-Hernández, G.; Henze, K.; Martin, W.; Riveros-Rosas, H.; González-Halphen, D. Bifunctional aldehyde/alcohol dehydrogenase (ADHE) in chlorophyte algal mitochondria (2003), Plant Mol. Biol., 53, 175-188.
[Cheng 2013] Cheng, F.; Hu, T.; An, Y.; Huang, J.; Xu, Y. Purification and enzymatic characterization of alcohol dehydrogenase from Arabidopsis thaliana (2013), Protein Expr. Purif., 90, 74-77.
[Ashraf 2017a] Ashraf, R.; Rashid, N.; Kanai, T.; Imanaka, T.; Akhtar, M. Pcal_1311, an alcohol dehydrogenase homologue from Pyrobaculum calidifontis, displays NADH-dependent high aldehyde reductase activity (2017), Extremophiles, 21, 1101-1110.
[Campbell 2010] Campbell, E.; Wheeldon, I.; Banta, S. Broadening the cofactor specificity of a thermostable alcohol dehydrogenase using rational protein design introduces novel kinetic transient behavior (2010), Biotechnol. Bioeng., 107, 763-774 .
[Solanki 2017] Solanki, K.; Abdallah, W.; Banta, S. Engineering the cofactor specificity of an alcohol dehydrogenase via single mutations or insertions distal to the 2'-phosphate group of NADP(H) (2017), Protein Eng. Des. Sel., 30, 373-380 .
[Enugala 2020] Enugala, T.; Morato, M.; Kamerlin, S.; Widersten, M. The role of substrate-coenzyme crosstalk in determining turnover rates in Rhodococcus ruber alcohol dehydrogenase (2020), ACS Catal., 10, 9115-9128 .
[Haghighi 2020] Haghighi, O.; Moradi, M. In silico study of the structure and ligand interactions of alcohol dehydrogenase from cyanobacterium Synechocystis sp. PCC 6803 as a key enzyme for biofuel production (2020), Appl. Biochem. Biotechnol., 192, 1346-1367 .
[Guntupalli 2021] Guntupalli, S.R.; Li, Z.; Chang, L.; Plapp, B.V.; Subramanian, R. Cryo-electron microscopy structures of yeast alcohol dehydrogenase (2021), Biochemistry, 60, 663-677 .
[Dumont 2018] Dumont, S.; Bykova, N.V.; Khaou, A.; Besserour, Y.; Dorval, M.; Rivoal, J. Arabidopsis thaliana alcohol dehydrogenase is differently affected by several redox modifications (2018), PLoS ONE, 13, e0204530 .
[Van Lis 2017] Van Lis, R.; Popek, M.; Coute, Y.; Kosta, A.; Drapier, D.; Nitschke, W.; Atteia, A. Concerted up-regulation of aldehyde/alcohol dehydrogenase (ADHE) and starch in Chlamydomonas reinhardtii increases survival under dark anoxia (2017), J. Biol. Chem., 292, 2395-2410 .